Target: hsa-miR-149
Organism: Homo sapiens
Identifier: MIMAT0000450

Regulation collected from pathway and interaction resources:
1. EGR1 (Early growth response protein 1) regulates transcription of hsa-miR-149 [TransmiR; PMID 20811575]
2. TP53 (Cellular tumor antigen p53) induces transcription of hsa-miR-149 [TransmiR; PMID 27216701]